Fatty acids conversions in an organism that the file does not name
Subsystem of OptFlux repository model iMA871, a genome-scale metabolic model of an organism that the file does not name. It holds 2 reactions and 1 gene.

1. Acetyl-CoA C-acetyltransferase, acetoacetyl-CoA thiolase, EC 2.3.1.9
   2 Acetyl-CoA_C23H38N7O17P3S <=> Acetoacetyl-CoA_C25H40N7O18P3S + Coenzyme A_C21H36N7O16P3S  (cytoplasm)
   Genes: g214441

2. Acetyl-CoA carboxylase (ACC) / biotin carboxylase, EC 6.4.1.2, 6.3.4.14
   ATP_C10H16N5O13P3 + Coenzyme A_C21H36N7O16P3S + Acetoacetate_C4H6O3 <=> Orthophosphate_H3O4P + Acetoacetyl-CoA_C25H40N7O18P3S + ADP_C10H15N5O10P2  (cytoplasm)